# Thiopental Drug Metabolism Action Pathway (SMP0143047, PW144715)

Organism: Homo sapiens
Category: Metabolite Pathway / Drug Action

## Compounds and other labels in the diagram
Thiopental